MNXR105679: Y+LAT2 Utilized transport

Reaction: Na(+) (MNXM27) [side 1] + L-tryptophan (MNXM741553) [side 1] + L-phenylalanine (MNXM741664) [side 2] = Na(+) (MNXM27) [side 2] + L-tryptophan (MNXM741553) [side 2] + L-phenylalanine (MNXM741664) [side 1]
Mass and charge balanced. Transport between compartments.

The same reaction in each source database:
- BiGG r1752 (Y+LAT2 Utilized transport): Sodium [cytosol] + L-Tryptophan [cytosol] + L-Phenylalanine [extracellular] = L-Phenylalanine [cytosol] + Sodium [extracellular] + L-Tryptophan [extracellular]
- VMH r1752: Sodium [extracellular] + L-phenylalanine [cytosol] + L-tryptophan [extracellular] => Sodium [cytosol] + L-tryptophan [cytosol] + L-phenylalanine [extracellular]
